Autophagy signaling pathway
Involvement of TGF-β and Autophagy Pathways in Pathogenesis of Diabetes: A Comprehensive Review on Biological and Pharmacological Insights. Fatemeh Heydarpour, et al. Front Pharmacol. 2020;11:498758. PMC7522371, F2

Schematic representation of autophagy signaling pathway.
